5-(4-(2-(2-ethyl-4-methyl-6-oxo-1,6-dihydro-1-pyrimidinyl)ethoxy)phenylmethyl)thiazolidine-2,4-dione
Mus musculus, Comparative Toxicogenomics Database, MeSH C471831

5-(4-(2-(2-ethyl-4-methyl-6-oxo-1,6-dihydro-1-pyrimidinyl)ethoxy)phenylmethyl)thiazolidine-2,4-dione results in decreased expression of mRNA:
- Retn (PMID 23563205)
